Enzyme class EC 5.5.1.-: Isomerases > Intramolecular lyases > Intramolecular lyases

Members:

- EC 5.5.1.1: muconate cycloisomerase. (S)-muconolactone = cis,cis-muconate + H(+)
- EC 5.5.1.2: 3-carboxy-cis,cis-muconate cycloisomerase. 2-(carboxymethyl)-5-oxo-2,5-dihydro-2-furoate = 3-carboxy-cis,cis-muconate + H(+)
- EC 5.5.1.3: tetrahydroxypteridine cycloisomerase. pteridine-2,4,6,7-tetrol = xanthine-8-carboxylate + H(+)
- EC 5.5.1.4: inositol-3-phosphate synthase. D-glucose 6-phosphate = 1D-myo-inositol 3-phosphate
- EC 5.5.1.5: carboxy-cis,cis-muconate cyclase. 3-carboxy-2,5-dihydro-5-oxofuran-2-acetate = 3-carboxy-cis,cis-muconate
- EC 5.5.1.6: chalcone isomerase. a chalcone = a flavanone
- EC 5.5.1.7: chloromuconate cycloisomerase. 2-[(2R)-2-chloro-2,5-dihydro-5-oxofuryl]acetate = 3-chloro-cis,cis-muconate + H(+)
- EC 5.5.1.8: (+)-bornyl diphosphate synthase. (2E)-geranyl diphosphate = (2S,4R)-bornyl diphosphate
- EC 5.5.1.9: cycloeucalenol cycloisomerase. cycloeucalenol = obtusifoliol
- EC 5.5.1.10: alpha-pinene-oxide decyclase. alpha-pinene oxide = (Z)-2-methyl-5-isopropylhexa-2,5-dienal
- EC 5.5.1.11: dichloromuconate cycloisomerase. 2-(2,4-dichloro-5-oxo-2,5-dihydrofuryl)acetate = (2E,4E)-2,4-dichloromuconate + H(+)
- EC 5.5.1.12: copalyl diphosphate synthase. (2E,6E,10E)-geranylgeranyl diphosphate = (+)-copalyl diphosphate
- EC 5.5.1.13: ent-copalyl diphosphate synthase. (2E,6E,10E)-geranylgeranyl diphosphate = ent-copalyl diphosphate
- EC 5.5.1.14: syn-copalyl-diphosphate synthase. (2E,6E,10E)-geranylgeranyl diphosphate = 9alpha-copalyl diphosphate
- EC 5.5.1.15: terpentedienyl-diphosphate synthase. (2E,6E,10E)-geranylgeranyl diphosphate = terpentedienyl diphosphate
- EC 5.5.1.16: halimadienyl-diphosphate synthase. geranylgeranyl diphosphate = tuberculosinyl diphosphate
- EC 5.5.1.17: (S)-beta-macrocarpene synthase. (S)-beta-bisabolene = (S)-beta-macrocarpene
- EC 5.5.1.18: lycopene epsilon-cyclase. a carotenoid psi-end derivative = a carotenoid epsilon-end derivative
- EC 5.5.1.19: lycopene beta-cyclase. a carotenoid psi-end derivative = a carotenoid beta-end derivative
- EC 5.5.1.20: prosolanapyrone-III cycloisomerase. prosolanapyrone III = (-)-solanapyrone A
- EC 5.5.1.21: Transferred entry: 4.2.1.133 (copal-8-ol diphosphate hydratase)
- EC 5.5.1.22: (-)-bornyl diphosphate synthase. (2E)-geranyl diphosphate = (2R,4S)-bornyl diphosphate
- EC 5.5.1.23: aklanonic acid methyl ester cyclase. methyl aklanonate = aklaviketone
- EC 5.5.1.24: tocopherol cyclase. (1) delta-tocopherol = 2-methyl-6-phytyl-1,4-benzene-1,4-diol. (2) gamma-tocopherol = 2,3-dimethyl-6-phytylbenzene-1,4-diol. (3) delta-tocotrienol = 6-geranylgeranyl-2-methylbenzene-1,4-diol. (4) gamma-tocotrienol = 6-geranylgeranyl-2,3-dimethylbenzene-1,4-diol
- EC 5.5.1.25: 3,6-anhydro-L-galactonate cycloisomerase. 3,6-anhydro-L-galactonate = 2-dehydro-3-deoxy-L-galactonate
- EC 5.5.1.26: nogalonic acid methyl ester cyclase. nogalaviketone = methyl nogalonate
- EC 5.5.1.27: D-galactarolactone cycloisomerase. (1) D-galactaro-1,4-lactone = 5-dehydro-4-deoxy-D-glucarate + H(+). (2) D-glucaro-1,4-lactone = 5-dehydro-4-deoxy-D-glucarate + H(+)
- EC 5.5.1.28: (-)-kolavenyl diphosphate synthase. (2E,6E,10E)-geranylgeranyl diphosphate = (-)-kolavenyl diphosphate
- EC 5.5.1.29: (+)-kolavenyl diphosphate synthase. (2E,6E,10E)-geranylgeranyl diphosphate = (+)-kolavenyl diphosphate
- EC 5.5.1.30: labda-7,13-dienyl diphosphate synthase. (2E,6E,10E)-geranylgeranyl diphosphate = (13E)-labda-7,13-dien-15-yl diphosphate
- EC 5.5.1.31: hapalindole H synthase. 3-geranyl-3-[(Z)-2-isocyanoethenyl]-1H-indole = hapalindole H
- EC 5.5.1.32: 12-epi-hapalindole U synthase. 3-geranyl-3-[(Z)-2-isocyanoethenyl]-1H-indole = 12-epi-hapalindole U
- EC 5.5.1.33: 12-epi-fischerindole U synthase. 3-geranyl-3-[(Z)-2-isocyanoethenyl]-1H-indole = 12-epi-fischerindole U
- EC 5.5.1.34: (+)-cis,trans-nepetalactol synthase. (S)-8-oxocitronellyl enol = cis-trans-nepetalactol
- EC 5.5.1.35: (+)-cis,cis-nepetalactol synthase. (S)-8-oxocitronellyl enol = cis-cis-nepetalactol
- EC 5.5.1.36: hapalindole U synthase. 3-geranyl-3-[(Z)-2-isocyanoethenyl]-1H-indole = hapalindole U
- EC 5.5.1.37: catharanthine synthase. dehydrosecodine = catharanthine
- EC 5.5.1.38: tabersonine synthase. dehydrosecodine = (-)-tabersonine
- EC 5.5.1.n1: Transferred entry: 5.4.99.62 (D-ribose pyranase)
- EC 5.5.1.n2: Transferred entry: 5.5.1.19 (lycopene beta-cyclase)
